Pathway figure: Increased pathway activity induces a shift from a neurotoxic to a neuroprotective state in microglia
Paper: Function and Mechanism of Abscisic Acid on Microglia-Induced Neuroinflammation in Parkinson’s Disease. Tingting Han, et al. Int J Mol Sci. 2024 May;25(9). PMC11084589, F3
Possible Homo sapiens genes, matched automatically to the figure's text: TLR4, MYD88, CA3, TRAF6

Caption: Increased pathway activity induces a shift from a neurotoxic to a neuroprotective state in microglia. Activated complex TAK1 also activates the MAPK pathway, leading to phosphorylation and activation of transcription factor-activated protein-1 (AP-1), and MAPK signaling exerts anti-inflammatory effects and promotes a neuroprotective state in microglia. CaMKKβ). Activated CaMKKβ phosphorylate AMPK plays a role in altering the microglial cell state. Activated JAK induces phosphorylation of STAT family proteins, phosphorylated STAT translocated to the nucleus and starts the transcription of target genes, and STAT6 mediates neuroprotective microglia. Activated PI3K/AKT also activates downstream GSK-3β, which further releases anti-inflammatory cellular mediators. IL-4 promotes microglia in a neuroprotective state via the PPAR-γ signaling pathway. Under oxidative stress (electrophilic or reactive oxygen species conditions), Nrf2 is released from the Keap1-Cul3-RBX1 complex, translocate to the nucleus, and then heterodimerizes with sMaf, leading to its binding to antioxidant response elements (AREs) and transcription of ARE-driven genes. nrf2 reduces DA by upregulating antioxidant genes, inhibiting microglia-mediated neuroinflammation, and improving Nrf2 reduce DA neuronal degeneration by upregulating antioxidant genes, inhibiting microglia-mediated neuroinflammation, and improving abnormal mitochondrial function. IL: interleukin; IFN: interferon; ROS: reactive oxygen species; LPS: lipopolysaccharide; HSP: Heat Shock Protein; CaMKKβ: calmodulin-dependent protein kinase kinase-β; TLR: toll-like receptor; MyD88: myeloid differentiation primary response 88; JAK/STAT: janus kinase/signal transducers and activators of transcription; sMaf: small Maf; PIP2: phosphatidylinositol (4,5) bisphosphate; PIP3: phosphatidylinositol (3,4,5)-trisphosphate; PDK:3-phosphoinositide-dependent protein kinase; ARE: antioxidant response element; PI3K/AKT: phosphatidylinositol 4,5 bisphosphate 3 kinase/protein kinase B; GSK-3β: Glycogen synthase kinase-3 beta; CREB:cAMP response element binding protein; GPCR: G protein-coupled receptor; PGC-1α: peroxisome proliferator-activated receptor-gamma co-activator-1alpha; PPAR-γ: peroxisome proliferator-activated receptor-γ; IRAK: interleukin 1 receptor-associated kinase; TAK1:Transforming growth factor-β (TGF-β)-activated kinase 1; TRAF6:tumor necrosis factor receptor-associated factor-6;MAPK: mitogen-activated protein kinases; AP-1: activating protein-1; RTK: receptor tyrosine kinase; AMPK: AMP-activated protein kinase; ERK: extracellular-signal-regulated kinases; JNK: the c-jun N-terminal kinase; Sirt: sirtuin; Keap1: kelch-like ECH associated protein 1; Nrf2: nuclear factor E2-related factor 2
